Activation, HIF1α leads to Activation Sema6A
Key event relationship 2985, AOP-Wiki
Upstream event: Activation, HIF1α
Downstream event: Activation Sema6A

Part of:
- Nrf2 inhibition leading to vascular disrupting effects through activating HIF1α, Semaphorin 6A, and Dll4-Notch pathway (AOP 508)